# nicotinamide-nucleotide adenylyltransferase
KEGG ortholog K00952
Symbol: nadM
EC: 2.7.7.1

## Reactions catalysed
* ATP + Nicotinamide D-ribonucleotide <=> Diphosphate + NAD+ (R00137)
* ATP + Nicotinate D-ribonucleotide <=> Diphosphate + Deamino-NAD+ (R03005)

## Pathways
* Nicotinate and nicotinamide metabolism (map00760)
* Metabolic pathways (map01100)

## Functional classification
* Enzymes > 2. Transferases > 2.7  Transferring phosphorus-containing groups > 2.7.7  Nucleotidyltransferases > 2.7.7.1  nicotinamide-nucleotide adenylyltransferase

## Cross-references
* COG: COG1056
* GO: 0000309

## References
* Raffaelli N et al. Identification of the archaeal NMN adenylytransferase gene. Mol Cell Biochem 193:99-102 (1999)
